Relations of Homo sapiens SCGB1D1 in Comparative Toxicogenomics Database, through Pathway Commons

SCGB1D1 is affected by 17beta-estradiol [PMID 17404688]; aflatoxin B1 [PMID 22100608]; all-trans-retinoic acid [PMID 23830798]; benzo[a]pyrene [PMID 27901495]; butanal [PMID 26079696]; progesterone [PMID 17404688]; propanal [PMID 26079696]; sodium arsenite [PMID 17879257, 29301061].